2-cis,6-trans-Farnesol (cpd02059) in ModelSEED biochemistry

formula C15H26O, charge 0, mass 222.0; SMILES CC(C)=CCC/C(C)=C/CC/C(C)=C\CO; InChIKey CRDAMVZIKSXKFV-PVMFERMNSA-N

Synonyms: (2-cis,6-trans)-3,7,11-trimethyldodeca-2,6,10-trien-1-ol; (2Z,6E)-3,7,11-trimethyldodeca-2,6,10-trien-1-ol; (2Z,6E)-Farnesol; (2Z,6E)-farnesol; (Z,E)-3,7,11-trimethyl-2,6,10-dodecatrien-1-ol; (Z,E)-farnesol; cis,trans-farnesol

KEGG C03220; MetaCyc 2-CIS6-TRANS-FARNESOL; ChEBI 16774

Formed in:
- 2-trans,6-trans-Farnesol <=> 2-cis,6-trans-Farnesol (rxn02338, EC 5.2.1.9)
Consumed in:
- NADP + 2-cis,6-trans-Farnesol <=> NADPH + H+ + 2-trans,6-trans-Farnesal (rxn35709, EC 1.1.1.71)
- NAD + 2-cis,6-trans-Farnesol <=> NADH + H+ + 2-trans,6-trans-Farnesal (rxn35710, EC 1.1.1.71)
- NADP + 2-cis,6-trans-Farnesol => NADPH + 3 H+ + artemisinic aldehyde (rxn35711, EC 1.1.1.71)
- NAD + 2-cis,6-trans-Farnesol => NADH + 3 H+ + artemisinic aldehyde (rxn35712, EC 1.1.1.71)
- NADP + 2-cis,6-trans-Farnesol => NADPH + H+ + (11R)-dihydroartemisinic aldehyde (rxn35713, EC 1.1.1.71)
- NAD + 2-cis,6-trans-Farnesol => NADH + H+ + (11R)-dihydroartemisinic aldehyde (rxn35714, EC 1.1.1.71)